Insulin Signalling
Source: PathBank, through Pathway Commons. Organism: Homo sapiens.
The pairs below are inferred automatically from reactions and complexes. Any citations are for those, not for the pair itself.

Network:
- SLC2A4 catalyses a step that precedes the step catalysed by SLC2A2.
- Each of SLC2A2, SLC2A4 controls transport of the chemical D-glucopyranose [PMID 1701966, 2182619, 2656669, 3103217, 3170580, 3399500 and 23 more].
- Found in complexes with one another: HRAS, IRS1, IRS2, PIK3CG, PIK3R6 [PMID 10358071, 14681455, 20379207, 24587488].
- Found in complexes with one another: GRB2, IRS1, SHC1, SOS1 [PMID 7556090, 8112292, 9489702, 9716598, 11071869, 11377828 and 7 more].
- Found in complexes with one another: HRAS, RAF1 [PMID 9253109, 16364920, 17097148, 28177880].
- AKT1 interacts with FOXO1 [PMID 10358014, 10358075, 16076959, 18786403, 25241761, 31844113].
- INSR interacts with MAPK8.

Genes (15): AKT1, FOXO1, GRB2, HRAS, INSR, IRS1, IRS2, MAPK8, PIK3CG, PIK3R6, RAF1, SHC1, SLC2A2, SLC2A4, SOS1
Small molecules (1): D-glucopyranose